Organism: Homo sapiens

Steps, following the curated links (steps without a link are placed after those that make their inputs):

Reaction 1: FUT8 transfers fucosyl group from GDP-Fuc to GlcNAc of NGP
Addition of a fucose moiety as an alpha 1-6 linkage to the first GlcNAc residue of the N-glycan (Clarke JL, Watkins WM 1999; Yamaguchi Y et al, 1999; Yamaguchi Y et al 2000).
GDP-Fuc + NGP → GDP + NGP:1,6-GlcNAc
Takes place in: Golgi lumen
Enzyme or catalyst: FUT8 [Golgi membrane], glycoprotein 6-alpha-L-fucosyltransferase activity (EC 2.4.1.68)
Where:
  GDP-Fuc = GDP-beta-L-fucose(2-)
  NGP = N-glycan
Evidence (PubMed): 10814706, 10343104, 9949196
Follows, from another pathway: SLC35C1 transports GDP-Fuc from cytosol to Golgi lumen
Next: step 2

Reaction 2: FUCA1 hydrolyses NGP:1,6-GlcNAc
Tissue alpha-L-fucosidase (FUCA1) is a lysosomal enzyme that removes terminal L-fucose residues from the oligosaccharide chains of N-glycoproteins (NGPs). In humans, FUCA1 encodes the tissue enzyme, whilst FUCA2 encodes plasma alpha-L-fucosidase (Intra et al. 2007). Defects in FUCA1 can cause fucosidosis (FUCA1D; MIM:230000), a rare lysosomal storage disorder characterised by progressive psychomotor deterioration, angiokeratoma and growth retardation (Willems et al. 1999).
H2O + NGP:1,6-GlcNAc → L-fucose + NGP
Takes place in: lysosomal lumen
Enzyme or catalyst: FUCA1 tetramer, alpha-L-fucosidase activity (EC 3.2.1.51)
Where:
  L-fucose = L-fucopyranose
  FUCA1 tetramer = complex of 4 FUCA1
Evidence (PubMed): 17175120, 10094192

Reaction 3: Trimming of mannoses on the alpha1,6 arm by MAN2A1
The removal of mannoses on the alpha,1,6 arm by MAN2A1 or MAN2A2 is required for efficient formation of complex-type N-glycans (Misago M et al, 1995; Crispin M et al, 2007). These two enzymes carry out the same function and the disruption of both inhibits the formation of complex N-glycans in vivo (Akama TO et al, 2006).
(GlcNAc)3 (Man)5 (Asn)1 → (GlcNAc)3 (Man)3 (Asn)1 + 2 Man
Takes place in: Golgi lumen
Enzyme or catalyst: MAN2:Zn2+ [Golgi membrane], mannosyl-oligosaccharide 1,3-1,6-alpha-mannosidase activity (EC 3.2.1.114)
Where:
  (GlcNAc)3 (Man)5 (Asn)1 = N(4)-{beta-D-GlcNAc-(1->2)-alpha-D-Man-(1->3)-[alpha-D-Man-(1->3)-[alpha-D-Man-(1->6)]-alpha-D-Man-(1->6)]-beta-D-Man-(1->4)-beta-D-GlcNAc-(1->4)-beta-D-GlcNAc}-Asn residue
  (GlcNAc)3 (Man)3 (Asn)1 = N(4)-{beta-D-GlcNAc-(1->2)-alpha-D-Man-(1->3)-[alpha-D-Man-(1->6)]-beta-D-Man-(1->4)-beta-D-GlcNAc-(1->4)-beta-D-GlcNAc}-Asn residue
  Man = D-mannopyranose
  MAN2:Zn2+ = any of MAN2A1:Zn2+, MAN2A2:Zn2+
  MAN2A1:Zn2+ = complex of Zn2+, MAN2A1
  MAN2A2:Zn2+ = complex of MAN2A2, Zn2+
Evidence (PubMed): 16754854, 8524845, 17466984
Next: step 4

Reaction 4: Addition of a GlcNAc on the alpha 1,4 branch by MGAT2
The addition of a GlcNAc on the alpha-1,6 mannose on the alpha-1,4 branch is required for the synthesis of complex N-glycans (Tan et al. 1995). Defects in this gene are associated with Congenital Disorder of Glycosylation type IIa (Tan et al. 1996, Wang et al. 2002).
(GlcNAc)3 (Man)3 (Asn)1 + UDP-GlcNAc → (GlcNAc)4 (Man)3 (Asn)1 + UDP
Takes place in: Golgi lumen
Enzyme or catalyst: MGAT2 [Golgi membrane], alpha-1,6-mannosylglycoprotein 2-beta-N-acetylglucosaminyltransferase activity (EC 2.4.1.143)
Where:
  UDP-GlcNAc = UDP-N-acetyl-alpha-D-glucosamine(2-)
  (GlcNAc)4 (Man)3 (Asn)1 = N(4)-{beta-D-GlcNAc-(1->2)-alpha-D-Man-(1->3)-[beta-D-GlcNAc-(1->2)-alpha-D-Man-(1->6)]-beta-D-Man-(1->4)-beta-D-GlcNAcl-(1->4)-beta-D-GlcNAc}-Asn residue
Evidence (PubMed): 12417412, 8808595, 7635144

Reaction 5: CHST8 transfers SO4(2-) from PAPS to glyco-Lutropin
Carbohydrate sulfotransferase 8 (CHST8) transfers sulfate (SO4(2-)) from the high energy donor 3'-phospho-5'-adenylyl sulfate (PAPS) to position 4 of non-reducing N-acetylgalactosamine (GalNAc) residues of N-glycosylated proteins terminating with the saccharide sequence SO(4)-4-GalNAc-beta1,4-GlcNAc-beta1,2-Man-alpha. This sequence is present on the pituitary hormones lutropin (LH), thyrotropin and pro-opiomelanocortin. The sulfated oligosaccharides on LH are essential for its biologic function (Xia et al. 2000, Hiraoka et al. 2001). LH is required for the production of the sex hormones estradiol, progesterone, and testosterone. The unique saccharide signature is used for clearing LH from blood. Ablation of Chst8 in mice exhibited increased levels of circulating LH resulting in precocious sexual maturation (Mi et al. 2008).
glyco-Lutropin + PAPS → S-glyco-Lutropin + PAP
Takes place in: Golgi lumen
Enzyme or catalyst: CHST8 [Golgi membrane], dermatan 4-sulfotransferase activity (EC 2.8.2.35)
Where:
  glyco-Lutropin = complex of LHB {glycosylated residue at 50}, CGA {glycosylated residue at 76, glycosylated residue at 102}
  PAPS = 3'-phosphonato-5'-adenylyl sulfate(4-)
  S-glyco-Lutropin = complex of S-glyco-CGA, S-glyco-LHB
  S-glyco-CGA: with glycosylated residue at 76, glycosylated residue at 102
  S-glyco-LHB: with glycosylated residue at 50
  PAP = adenosine 3',5'-bismonophosphate(4-)
Evidence (PubMed): 18431515, 10988300, 11445554
Follows, from another pathway: Luteinizing hormone is a heterodimer

Reaction 6: CHST10 transfers SO4(2-) from PAPS to GlcA-LacN on NCAM1
Carbohydrate sulfotransferase 10 (CHST10) transfers sulfate (SO4(2-)) from the high energy donor 3'-phospho-5'-adenylyl sulfate (PAPS) to position 3 of non-reducing glucuronyl (GlcA) residues of N-glycosylated proteins terminating with the saccharide sequence glucuronyl-lactosaminyl (GlcA-LacN), forming the HNK1 carbohydrate (sulfo-3GlcA-beta1,3Gal-beta1,4-GlcNAc-R). The HNK1 carbohydrate is expressed on various adhesion molecules (neural cells, natural killer cells) in the nervous system and may play a role in cell-cell and cell-substratum interactions (Ong et al. 1998, 1999).
HNK1 carbohydrate + PAPS → S-HNK1 carbohydrate + PAP
Takes place in: Golgi lumen
Enzyme or catalyst: CHST10 [Golgi membrane], HNK-1 sulfotransferase activity (EC 2.8.2)
Where:
  HNK1 carbohydrate = beta-D-glucopyranuronosyl-(1->3)-beta-D-galactopyranosyl-(1->4)-2-acetamido-2-deoxy-beta-D-glucopyranose(1-)
  S-HNK1 carbohydrate = 3-O-sulfo-beta-D-glucuronosyl-(1->3)-beta-D-galactosyl-(1->4)-beta-D-glucosaminyl group
Evidence (PubMed): 10464296, 9478973

Reaction 7: FUT3 transfers L-fucose to Gal1,3GlcNAc
Human galactoside 3(4)-L-fucosyltransferase (FUT3) may be involved in Lewis blood group (Le) determination. Le+ individuals have an active enzyme while Le- individuals have an inactive enzyme. FUT3 catalyses alpha-1,3 and alpha-1,4 glycosidic linkages involved in the expression of Le blood groups. The 1,3-galactosyl derivative is shown here (Cameron et al. 1995).
GDP-Fuc + Gal1,3GlcNAc group → GDP + Gal1,3Fuc1,4GlcNAc group
Takes place in: Golgi lumen
Enzyme or catalyst: FUT3 [Golgi membrane], 3-galactosyl-N-acetylglucosaminide 4-alpha-L-fucosyltransferase activity (EC 2.4.1.65)
Where:
  Gal1,3GlcNAc group = beta-D-galactosyl-(1->3)-N-acetyl-D-glucosaminyl group
  Gal1,3Fuc1,4GlcNAc group = beta-D-galactosyl-(1->3)-[alpha-L-fucosyl-(1->4)]-N-acetyl-D-glucosaminyl group
Evidence (PubMed): 7650030
Follows, from another pathway: SLC35C1 transports GDP-Fuc from cytosol to Golgi lumen

Participating genes (10): CGA, CHST10, CHST8, FUCA1, FUT3, FUT8, LHB, MAN2A1, MAN2A2, MGAT2

Name of the pathway: Reactions specific to the complex N-glycan synthesis pathway
Reactome R-HSA-975578

Parent pathway: N-glycan antennae elongation in the medial/trans-Golgi

If MAN2 acts before MGAT3, the pathway progresses to complex N-glycans, because MAN2 is not able to operate on bisected oligosaccharides (11421343, page 5). The expression of MAN2 over MGAT3 in a tissue can regulate the synthesis of hybrid or complex N-glycans.